Reaction: KDO 2 lipid A (MNXM1093281) + acyl carrier protein = myristoyl-[acyl-carrier protein] (MNXM728548) + KDO(2)-lipid IV(A) with laurate (MNXM731019)
Not balanced or not checked.

The same reaction in each source database:
- BiGG: Acyl carrier protein + KDO 2  lipid  A  C110H196N2O39P2 = KDO(2)-lipid IV(A) with laurate + Myristoyl-ACP (n-C14:0ACP)

Names: Endotoxin Synthesis myristoyl transferase

Source identifiers: BiGG EDTXSA1
MetaNetX MNXR156138
